# TSC22D3
Type: protein
Organism: Homo sapiens
Identifier: Q99576
Protein name: TSC22 domain family protein 3

Targets:
1. TSC22D3 down-regulates the activity of NFKB2 by binding. PMID 11468175
2. TSC22D3 down-regulates the activity of NfKb-p65/p50 (complex) by binding. PMID 11468175
3. TSC22D3 down-regulates the activity of RELA by binding. PMID 11468175
4. TSC22D3 down-regulates the activity of FOXO (protein family) by relocalization. PMID 20018851
5. TSC22D3 down-regulates the activity of FOXO1 by relocalization. PMID 20018851
6. TSC22D3 down-regulates the activity of FOXO3 by relocalization. PMID 20018851
7. TSC22D3 down-regulates the activity of FOXO4 by relocalization. PMID 20018851
8. TSC22D3 represses the expression of PPARG by transcriptional regulation (indirect). PMID 12671681